MNXR197846: D arabinono 1 4 lactone oxidase

Reaction: dehydro-D-arabinono-1,4-lactone + H(+) + H2O2 = O2 + D-arabinono-1,4-lactone
Mass and charge balanced.
Compounds:
- dehydro-D-arabinono-1,4-lactone (MNXM1371330; chebi:58277), C5H5O5, charge -1, SMILES O=C1O[C@H](CO)C([O-])=C1O
- H(+) (MNXM1; mnx:PROTON), H, charge 1, SMILES [H+]
- H2O2 (MNXM732620; chebi:16240), H2O2, charge 0, SMILES [H]OO[H]
- O2 (MNXM735438; chebi:15379), O2, charge 0, SMILES O=O
- D-arabinono-1,4-lactone (MNXM778; chebi:16292), C5H8O5, charge 0, SMILES O=C1O[C@H](CO)[C@@H](O)[C@@H]1O
EC numbers: 1.1.3.37 (D-arabinono-1,4-lactone oxidase)

The same reaction in each source database:
- BiGG ARAB14LO (D arabinono 1 4 lactone oxidase): Hydrogen peroxide + D erythro Ascorbate C5H6O5 = O2 O2 + D Arabinono 1 4 lactone C5H8O5
- KEGG R02715 (D-arabinono-1,4-lactone:oxygen oxidoreductase): D-Arabinono-1,4-lactone + Oxygen <=> Dehydro-D-arabinono-1,4-lactone + Hydrogen peroxide
- MetaCyc 1.1.3.37-RXN: D-arabinono-1,4-lactone + dioxygen => dehydro-D-arabinono-1,4-lactone + hydrogen peroxide
- Rhea 23756: D-arabinono-1,4-lactone + O2 = dehydro-D-arabinono-1,4-lactone + H2O2 + H(+)
